MNXR113629: (2E,6E)-farnesyl-diphosphate diphosphate-lyase (cyclizing, (-)-alpha-isocomene-forming)

Reaction: diphosphate + (-)-alpha-isocomene = (2E,6E)-farnesyl diphosphate
Mass and charge balanced.
EC numbers: 4.2.3.136 (alpha-isocomene synthase)

The same reaction in each source database:
- KEGG R10272 ((2E,6E)-farnesyl-diphosphate diphosphate-lyase (cyclizing, (-)-alpha-isocomene-forming)): trans,trans-Farnesyl diphosphate <=> (-)-alpha-Isocomene + Diphosphate
- MetaCyc RXN-13762 (alpha-isocumene synthase): (2E,6E)-farnesyl diphosphate => (-)-alpha-isocomene + diphosphate
- Rhea 34699: (2E,6E)-farnesyl diphosphate = (-)-alpha-isocomene + diphosphate
- ModelSEED rxn40118 ((2E,6E)-farnesyl-diphosphate diphosphate-lyase (cyclizing, (-)-alpha-isocomene-forming)): Farnesyldiphosphate = PPi + H+ + (-)-alpha-Isocomene
- ModelSEED rxn45188 (alpha-isocumene synthase): Farnesyldiphosphate = PPi + H+ + (-)-alpha-isocomene
